FLG2: innate immunity interactions
Curated in InnateDB. Organism: Homo sapiens.

CAPN1 cleaves FLG2 (protein cleavage; CAPN1 as enzyme, FLG2 as enzyme target). cleavage assay, PMID 21531719